Curated chemical-gene interactions, Comparative Toxicogenomics Database
Organism: Homo sapiens

The compound results in increased expression of protein:
- CASP3 (PMID 15201807)
- NGFR (PMID 17447067)

The compound results in increased expression of mRNA:
- NGFR (PMID 17447067)

Effects on cell and tissue processes:
- the compound results in increased apoptotic process, in Prostate, Cell Line, Tumor (PMID 15201807)
- the compound results in decreased cell population proliferation, in Prostate, Cell Line, Tumor (PMID 15201807)

Compound: N-acetyl-S-(alpha-methyl-4-(2-methylpropyl)benzeneacetyl)cysteine 4-(nitrooxy)butyl ester (MeSH C488176)
